Predicted pathways for the regulation of the probiotic activities of L
Probiotic potential and safety properties of Limosilactobacillus fermentum A51 with high exopolysaccharide production. Guangqiang Wei, et al. Front Microbiol. 2025;16(NA). PMC11790666, F7

Predicted pathways for the regulation of the probiotic activities of L. fermentum A51

Automatic matches of the figure's words to Homo sapiens gene names (unchecked): XS, IGKV2D-19, IDH1, IDH2, DLD, FAM3A, LDHD, NPTXR, CYBB
